Pathway figure: Relationship between disorders of lipid metabolism and the progression of keratoconus
Paper: Association between Disorders of Lipid Metabolism and Oculopathy: An Overview. Yuanting Yang, et al. Int J Med Sci. 2025;22(15). PMC12492367, F2

Caption: Relationship between disorders of lipid metabolism and the progression of keratoconus. Lipid accumulation in the body affects corneal health in a number of ways. Lipid deposition leads to the aggregation of lipid droplets within corneal endothelial cells (CECs), which results in decreased density of CECs, distorted cell morphology, disruption of intercellular tight junctions and adhesion junctions, reduction in the number of surface microvilli, reduction in the expression and function of intracellular Na+/K+-ATPase, imbalance in the concentration of sodium and potassium ions, activation of oxidative stress and mitochondrial dysfunction, and ultimately, corneal endothelial cytotoxicity and apoptosis. Meanwhile, lipids are initially distributed as low-density lipoproteins (LDL) around blood vessels and leak into tissues through an insulating process, after which LDL interacts with 2-acrylamide-2-methylpropanesulfonic acid (AMPS) to form LDL-AMPS complexes, which are selectively entrapped to different parts of the eye, and then phagocytosis uptakes and degrades the LDL-AMPS complexes and then releases the Cholesterol and other lipids are released into the ocular tissues, causing inflammatory congestion and vascular obstruction near the cornea. In addition to this, high lipid can lead to atherosclerosis, which on the one hand increases vascular permeability and abnormal blood flow, causing extravascular lipid deposition in ocular tissues, and ultimately lipid deposition occurs in the stromal layer of the cornea, forming corneal rings; on the other hand, the cycle of cytoplasm→cholesterol transfer protein (CETP)→high-density lipoprotein (HDL)→liver decreases, and the ability to exocytosis of cholesterol decreases, resulting in the occurrence of a corneo-scleral at yellowish-white lesions, foamy macrophage aggregates at the cornea, and corneal clouding. Together, these pathways contribute to the development and progression of corneal lesions. Created in BioRender. 1, 1. (2025) https://BioRender.com/rtkqkrf
